Target: ZFYVE9
Organism: Homo sapiens
Identifier: O95405
Protein name: Zinc finger FYVE domain-containing protein 9

Regulation collected from pathway and interaction resources:
1. PML (Protein PML) activates ZFYVE9 [HPRD, NetPath, SIGNOR, SPIKE, SignaLink3, Wang; PMID 15356634, 16189514, 18511908, 18988627, 21071413, 23331499]
2. HGS (Hepatocyte growth factor-regulated tyrosine kinase substrate) activates ZFYVE9 [NetPath, SignaLink3; PMID 11094085, 23331499]
3. SCYL2 (SCY1-like protein 2) acts on ZFYVE9 [HPRD, PhosphoPoint, SPIKE; PMID 15231748]
4. TGFBR1 (TGF-beta receptor type-1) activates ZFYVE9 [Cui2007, HPRD, NetPath, PhosphoPoint, SIGNOR, SPIKE, Wang; PMID 9865696]
5. TGFBR2 (TGF-beta receptor type-2) activates ZFYVE9 [CancerCellMap, Cui2007, HPRD, NetPath, PhosphoPoint, SIGNOR, SPIKE, Wang; PMID 9865696]
6. Signalling regulators without a cited paper, each inhibits ZFYVE9: FKBP1A [Wang]
7. AR (Androgen receptor) regulates transcription of ZFYVE9 [HTRIdb; PMID 20610535]
8. TRIM28 (Transcription intermediary factor 1-beta) regulates transcription of ZFYVE9 [PAZAR; PMID 17542650]
9. hsa-miR-20;hsa-miR-20a targets the mRNA of ZFYVE9 [miRTarBase; PMID 26729221, 27508097]
10. hsa-miR-17-5p targets the mRNA of ZFYVE9 [miRTarBase; PMID 27508097]
11. Binding partners, no direction known: BAG6 [HPRD, SPIKE; PMID 15231748, 16713569]; BMP4 [HPRD, SPIKE; PMID 15231748, 16189514]; CHD6 [HPRD, SPIKE; PMID 15231748, 16713569]; CTNNB1 [HPRD, SPIKE; PMID 15231748]; DAZAP2 [HPRD, SPIKE; PMID 15231748, 16713569]; EIF4G1 [HPRD, SPIKE; PMID 15231748]; ERBIN [HPRD, SPIKE; PMID 15231748]; ETS2 [HPRD, SPIKE; PMID 15231748, 16189514]; FHL2 [HPRD, SPIKE; PMID 15231748, 16713569]; JUP [HPRD, SPIKE; PMID 15231748, 16189514]; LRP12 [HPRD, Lit-BM-17, SPIKE; PMID 12809483, 17145710]; NIT1 [HPRD, SPIKE; PMID 15231748, 16713569]; NUP155 [HPRD, SPIKE; PMID 15231748, 16189514]; PPP1CB [HPRD, SPIKE; PMID 15231748, 16189514]; PPP1CC [HINT, HPRD, IntAct, Lit-BM-17, SPIKE; PMID 24366813, 33961781, 15231748, 25416956, 26186194, 16189514]; PPP2R1A [HPRD, SPIKE; PMID 15231748, 16189514]; RBBP6 [HPRD, SPIKE; PMID 15231748]; RHOT2 [HPRD, SPIKE; PMID 15231748, 16189514]; RNF11 [HINT, HPRD, Lit-BM-17, SPIKE; PMID 23222715, 24377927, 15231748, 16189514]; RNPEP [HPRD, SPIKE; PMID 15231748]; SPART [HPRD, SPIKE; PMID 15231748]; SUMF2 [HPRD, SPIKE; PMID 15231748, 16189514]; SUPT5H [HPRD, SPIKE; PMID 15231748]; TENT5A [HPRD, SPIKE; PMID 15231748, 16713569]; UBXN11 [HPRD, SPIKE; PMID 15231748]; ZMYND8 [HPRD, SPIKE; PMID 15231748, 16713569]

Intercellular roles and location: intracellular
SIGNOR pathways: TGF-beta Signaling; myCAF signaling in PDAC
NetPath pathways: Transforming growth factor beta (TGF-beta) receptor
SignaLink pathways: TGF